fgf10b (ZFIN:ZDB-GENE-060828-1)
GO-CAM causal activity model. Organism: Danio rerio.

Annotated activities:
- fgf10b acts causally upstream of or within pancreas development [mutant phenotype: PMID 25326376]
- fgf10b acts causally upstream of or within liver development [mutant phenotype: PMID 25326376]
- fgf10b acts causally upstream of or within ectodermal placode development [genetic interaction: PMID 24677486]
- fgf10b acts causally upstream of or within otic vesicle development [genetic interaction: PMID 24677486]